Possible Homo sapiens genes, matched automatically to the figure's text: PHGDH, PSAT1, PSPH

Caption: A Serine synthesis pathway. Serine is shown to be both imported from the extracellular space by amino acid exchangers and also synthesised de novo from glucose. The first rate-limiting enzyme, PHGDH, oxidises 3-phosphoglycerate (3-PG) using NAD + cofactor to produce phosphohydroxy pyruvate (P-Pyr); secondly, phosphoserine aminotransferase (PSAT1) transaminates P-Pyr to phosphoserine (P-Ser) using glutamate (Glu) as the nitrogen donor; lastly, phosphoserine phosphatase (PSPH) hydrolyses P-Ser to serine. Serine is directly incorporated into lipid head groups and proteins. Serine-derived glycine and folate one-carbon units contribute to nucleotide synthesis [adapted from 12]. B The role of serine in downstream anabolic pathways. Serine is a crucial contributor of one carbon units feeding into one carbon metabolism, the folate cycle and the methionine cycle. One-carbon units donated as a result of serine metabolism are used in the anabolic synthesis of cellular building blocks, co-factors and reducing factors. This figure shows the downstream anabolic pathways which use serine derivatives, and the cellular functions (red) which they support, such as biomolecule synthesis, maintenance of cellular homoeostasis, redox reactions and post-translational modifications.
Paper: Can small molecular inhibitors that stop de novo serine synthesis be used in cancer treatment?. Megan Jessica McNamee, et al. Cell Death Discov. 2021;7:87. PMC8087698, F1
Pathway figure: Serine synthesis pathway (SSP) and downstream anabolic pathways
